MNXR131616: corrinoid adenosyltransferase

Reaction: Cbl + dATP = 2'-Deoxy-5'-deoxyadenosylcobalamin + triphosphate
Not balanced or not checked.
Compounds:
- Cbl (MNXM1104756; seedM:cpd00635), C62H87CoN13O14P, charge -2, SMILES CC1=C(C)C=C2C(=C1)N1C=[N+]2[C@H]2O[C@H](CO)[C@@H](OP(=O)([O-])O[C@H](C)CNC(=O)CC[C@@]3(C)C4=C(C)C5=[N+]6C(=CC7=C(CCC(N)=O)[C@](C)(CC(N)=O)C8=C(C)C9=[N+]%10[C@@](C)([C@@H]([C@@H]3CC(N)=O)N4[Co-4]16%10N78)[C@@](C)(CC(N)=O)[C@@H]9CCC(N)=O)C(C)(C)[C@@H]5CCC(N)=O)[C@H]2O
- dATP (MNXM286; chebi:61404), C10H12N5O12P3, charge -4, SMILES NC1=NC=NC2=C1N=CN2[C@H]1C[C@H](O)[C@@H](COP(=O)([O-])OP(=O)([O-])OP(=O)([O-])[O-])O1
- 2'-Deoxy-5'-deoxyadenosylcobalamin (MNXM165572; sabiorkM:25656)
- triphosphate (MNXM332; chebi:18036), O10P3, charge -5, SMILES O=P([O-])([O-])OP(=O)([O-])OP(=O)([O-])[O-]
EC numbers: 2.5.1.17 (corrinoid adenosyltransferase)

The same reaction in each source database:
- SABIO-RK 12940: dATP + Cob(I)alamin = Triphosphate + 2'-Deoxy-5'-deoxyadenosylcobalamin
